Possible Homo sapiens genes, matched automatically to the figure's text: GDNF, RET, LYN, SRC

Caption: This model shows how GDNF can promote cell cycle progression via activation of Src kinase(s) and a PI3K/Akt pathway to increase N-myc gene expression. All 4 kinases depicted are inhibited by SU6656 and are involved in spermatogonial proliferation. p60-Src and c-Yes are necessary for the early response to GDNF, while the addition of Lyn and Fyn might be important for proliferation associated with differentiation. Because GDNF activates N-Myc expression in the spermatogonial stem cell line and a subpopulation of undifferentiated spermatogonia, it suggests that N-Myc activation is relevant for spermatogonial stem cell self-renewal only.
Paper: Role of Src family kinases and N-Myc in spermatogonial stem cell proliferation. Laura Braydich-Stolle, et al. Dev Biol. ;304(1):34-45. PMC2077853, Figure 9
Pathway figure: Role of Src family kinases and N-Myc in spermatogonial stem cell proliferation
